MicroRNA Networks Controlling Fibroblast and Epithelial Cell Fate
The role of epigenetics in pulmonary fibrosis: recent advances in mechanistic insights and therapeutic implications. Jingru Huang, et al. Front Mol Biosci. 2025;12(NA). PMC12310491, F4

MicroRNA Networks Controlling Fibroblast and Epithelial Cell Fate. (a) miRNA-542-5p targets Itga6 to inhibit FMT in silica-induced PF; (b) macrophage-derived exosomal miRNA-328 and miRNA-7219-3p accelerate FMT by targeting FAM13A and SPRY1, respectively; (c) miRNA-let-7d, miRNA-125b-5p, and miRNA-155-5p inhibit EMT by targeting HMGA2, BAK1, and GSK-3β/NF-κB, respectively; (d) miRNA-335-3p downregulation upregulates THBS1 to drive EMT progression; (e) MSC-derived exosomal miRNA-148a-3p and miRNA-30b suppress fibrosis via Hsp90b1 and RUNX1/SPRED2 pathways

Possible Homo sapiens genes, matched automatically to the figure's text: ITGA6, FAM13A, SPRY1, HSP90B1, RUNX1, SPRED2, HMGA2, BAK1, THBS1
Possible Mus musculus genes, matched automatically to the figure's text: Itga6, Fam13a, Spry1, Hsp90b1, Runx1, Spred2, Hmga2, Bak1, Thbs1
